PPBP (pro-platelet basic protein (chemokine (C-X-C motif) ligand 7))
Signalling relations curated in SPIKE. Organism: Homo sapiens.

- Upstream: SPI1 regulates (effect not stated) PPBP by transcription regulation [Zhang 1997, PMID 9334192]
- Interacts with: CXCR2 (IP) [PMID 16189514]; CTSG (IP) [PMID 16189514]; CELF1 (IP) [PMID 16169070]; EFNA1 (IP) [PMID 16169070]; COPS7A (IP) [PMID 16169070]; STRN4 (IP) [PMID 16169070]; SCFD1 (IP) [PMID 16169070]; RNF216 (Y2H) [PMID 16169070]; COX17 (IP) [PMID 16169070]; DMWD (IP) [PMID 16169070]; PMAIP1 (IP) [PMID 16169070]; CXCR1 (IP) [PMID 16189514]